MetaCyc pathway: incomplete reductive TCA cycle

8 reactions in ModelSEED biochemistry, ordered through shared intermediates.

1. rxn00248 | (S)-malate:NAD+ oxidoreductase | NAD + L-Malate <=> NADH + Oxaloacetate + H+ | EC 1.1.1.299, 1.1.1.37; dG'0 5.6 +/- 1.1 kcal/mol (openTECR)
2. rxn00250 | Pyruvate:carbon-dioxide ligase (ADP-forming) | ATP + Pyruvate + H2CO3 <=> ADP + Phosphate + Oxaloacetate + H+ | EC 6.4.1.1; dG'0 -0.8 +/- 0.7 kcal/mol (openTECR)
3. rxn00285 | Succinate:CoA ligase (ADP-forming) | ATP + CoA + Succinate <=> ADP + Phosphate + Succinyl-CoA | EC 6.2.1.5; dG'0 0.8 +/- 0.0 kcal/mol (openTECR)
4. rxn00799 | (S)-malate hydro-lyase (fumarate-forming) | L-Malate <=> H2O + Fumarate | EC 4.2.1.2; dG'0 0.9 +/- 0.1 kcal/mol (openTECR)
5. rxn20745 | FRD | Fumarate + Menaquinols <=> Succinate + Menaquinones | EC 1.3.5.4
6. rxn17399 | 2-oxoglutarate ferredoxin oxidoreductase | CoA + 2-Oxoglutarate + 2 Oxidized-ferredoxins <=> CO2 + H+ + Succinyl-CoA + 2 Reduced-ferredoxins | EC 1.2.7.3
7. rxn20651 | pyruvate oxidoreductase | CoA + Pyruvate + Oxidized-ferredoxins <=> CO2 + Acetyl-CoA + H+ + Reduced-ferredoxins | EC 1.2.7.1
8. rxn45876 | unnamed reaction | CoA + Pyruvate + 2 Oxidized-ferredoxins <=> CO2 + Acetyl-CoA + H+ + 2 Reduced-ferredoxins

Classes: Reductive TCA Cycles; Autotrophic CO2 Fixation; CO2 Fixation; C1 Compound Utilization and Assimilation; Degradation/Utilization/Assimilation

Contained in: Methanobacterium thermoautotrophicum biosynthetic metabolism